Pathway figure: Molecular alterations underlying vascular neoplasias
Paper: Modeling human endothelial cell transformation in vascular neoplasias. Victoria W. Wen, et al. Dis Model Mech. 2013 Sep;6(5):1066-1079. PMC3759327, F1

Caption: Molecular alterations underlying vascular neoplasias. (A) Normal ECs (illustrated in the center) have a finite replicative lifespan that is dictated by the shortening of telomeres with each cell division. Critical shortening of telomeres leads to activation of p53 and pRb pathways, and the onset of senescence. (B–D) Abnormal proliferation of ECs is a common feature of vascular neoplasias. Abnormalities in the VEGF pathway are common across the spectrum of vascular neoplasias. Other mechanisms implicated in oncogenesis are listed, and chromosomal characteristics are described in blue. A simple karyotype is characterized by a near-diploid chromosome number and two or fewer karyotypic abnormalities. A complex karyotype is defined as five or more chromosomal aberrations. (B) Hemangioma is a benign condition in which hyperproliferation of immature ECs is driven by constitutive activation of NFκB and VEGF signaling pathways. (B,C) Infection by KSHV gives rise to classic Kaposi’s sarcoma (KS), which is relatively indolent and can either undergo spontaneous regression or can become locally invasive. p53 is inactivated, whereas mTOR and telomerase are activated by the KSHV-encoded protein LANA and the G-protein coupled receptor, respectively. (C) In immune-compromised individuals, KSHV often progresses to a multifocal tumor. (C,D) Hemangioendothelioma also presents in various grades, with defects in the p53 pathway found in malignant hemangioendothelioma, but not in intermediate-grade hemangioendothelioma. Chromosomal abnormalities are observed in intermediate-grade and malignant EC tumors. (D) In addition to p53 dysfunction, malignant hemangioendothelioma and angiosarcoma often exhibit chromosomal instability. Activation of oncogenes such as Ras is also common in angiosarcoma. EC, endothelial cell; NFκB, nuclear factor-κB; ALT, alternate telomere lengthening; KS, Kaposi’s sarcoma; KSHV, Kaposi’s sarcoma-associated herpes virus [also known as HHV-8 (human herpes virus type-8)]; VEGF, vascular endothelial growth factor; LANA, latency-associated nuclear antigen; AIDS, acquired immune deficiency syndrome; pRb, retinoblastoma tumor suppressor protein; mTOR, mammalian target of rapamycin.
